# mmu-miR-1843b-5p

Organism: Mus musculus
Source: miRTarBase
Content: experimentally tested microRNA to target interactions; genes are those of the organism named

Weak evidence from HITS-CLIP, PMID 21258322 (10):
Gla, Akap5, Slc25a39, Gpr157, Slc35d2, Csrnp2, Zmat3, Zfp791, Celf3, Dennd6a

Weak evidence from HITS-CLIP, PMID 23142080 (3):
Col4a1, Klhl31, Prdm12

Weak evidence from HITS-CLIP, PMID 25083871 (3):
- Serpinb5 (serine (or cysteine) peptidase inhibitor, clade B, member 5)
- Zdhhc8 (zinc finger, DHHC domain containing 8)
- Ggcx (gamma-glutamyl carboxylase)
